Caption: A pathological model for understanding the neurodegenerative progression of PD has been proposed by , ) based on post-mortem analysis of brain tissue samples. Briefly, stages 1 and 2 of their model are characterized by the early development of alpha-synuclein rich Lewy bodies within lower brainstem regions and the olfactory bulb and represent a “preclinical” phase of the disease. Stages 3 and 4 mark the onset of clinical symptoms in PD due to spreading pathology to several key mid- and forebrain regions largely implicated in PD. including the substantia nigra (SN) and pedunculopontine nucleus (PPN), among others. Stages 5 and 6 are thought to represent the end stages of disease progression as Lewy bodies spread diffusely up through the cortex. We thus propose that the clinical and other biological manifestations of PD occur within the context of the Braak staging model. (1) As noted, alpha-synuclein accrual in prodromal PD occurs in dopaminergic-rich brainstem regions including the SN and PPN, the latter of which projects to both the ventral tegmental area (VTA) and the SN (; ). (2) Deterioration of the VTA leads to the disruption of mesolimbic and mesocortical dopaminergic pathways (; ), which in turn (3) alter circadian functioning () and (4) promote disturbances in sleep through REM-sleep behavior disorder (RBD; ; ; ; ). (5) Altered clock gene expression is highly implicated in the development of several forms of sleep disturbances, including RBD (). (6) Concurrent deterioration of the SN leads to disruption of the nigrostriatal pathway via dopaminergic depletion, and (7) is implicated in RBD (). (8) Altered clock gene expression decreases dopamine production (), and reduced dopamine levels in turn blunt daily rhythms in clock gene expression (). (9) We propose that disrupted sleep via RBD that is perpetuated by dysregulated clock gene expression, (10) along with dopaminergic dysfunction that promote effective waste clearance (; ), reduces opportunities for glymphatic system functioning and (11) contributes to alpha-synuclein buildup in perivascular pathways, thereby exacerbating neurodegeneration and emerging disease symptoms (). Continued mechanistic disturbances in dopaminergic pathways, sleep, and glymphatic clearance of alpha-synuclein over time perpetuate the course of PD development, (12) leading to later clinical signs of PD, such as cognitive decline.
Paper: Establishing a framework for neuropathological correlates and glymphatic system functioning in Parkinson’s disease. Saranya Sundaram, et al. Neurosci Biobehav Rev. ;103:305-315. PMC6692229, F2
Pathway figure: Proposed model of prodromal factors in the development of Parkinson’s disease
